conserved hypothetical protein (PA0069)

Organism: Pseudomonas aeruginosa PAO1
Location: Cytoplasmic
Specific function: catalytic activity, iron-sulfur cluster binding

Gene Ontology:
Function: catalytic activity; iron-sulfur cluster binding